Pathway: L-ascorbate degradation
Organism: Salmonella enteritidis PT4 (strain P125109)

Class: Cofactor degradation

Sub-pathway: D-xylulose 5-phosphate from L-ascorbate
Step 1 of 4: Probable L-ascorbate-6-phosphate lactonase UlaG, gene ulaG (SEN4148), UniProt B5R0Q9, EC 3.1.1.-
  L-ascorbate 6-phosphate + H2O = 3-dehydro-L-gulonate 6-phosphate [RHEA:28803]
  Cofactors: a divalent metal cation
  Location: Cytoplasm
  Function: Probably catalyzes the hydrolysis of L-ascorbate-6-P into 3-keto-L-gulonate-6-P. Is essential for L-ascorbate utilization under anaerobic conditions.
  Evidence for the pathway: by sequence model
Step 2 of 4: 3-keto-L-gulonate-6-phosphate decarboxylase UlaD, gene ulaD (SEN4152), UniProt B5R0R3, EC 4.1.1.85
  3-dehydro-L-gulonate 6-phosphate + H(+) = L-xylulose 5-phosphate + CO2 [RHEA:14353]
  Cofactors: Mg(2+)
  Evidence for the pathway: by sequence model
Step 3 of 4: L-ribulose-5-phosphate 3-epimerase UlaE, gene ulaE (SEN4153), UniProt B5R0R4, EC 5.1.3.22
  L-ribulose 5-phosphate = L-xylulose 5-phosphate [RHEA:18497]
  Function: Catalyzes the isomerization of L-xylulose-5-phosphate to L-ribulose-5-phosphate. Is involved in the anaerobic L-ascorbate utilization.
  Evidence for the pathway: by sequence model
